Chlordan
Daphnia magna, Comparative Toxicogenomics Database, MeSH D002706

Chlordan results in increased expression of mRNA:
- VTG2 (PMID 21216345)
